Organism: Homo sapiens

Regulation collected from pathway and interaction resources:
RPS27A+UBA1 complex activates [this gene product] [SIGNOR; PMID 34199813]
RPS27A+UBA6 complex activates [this gene product] [SIGNOR; PMID 34199813]
UBA1+UBA52 complex activates [this gene product] [SIGNOR; PMID 34199813]
UBA1+UBB complex activates [this gene product] [SIGNOR; PMID 34199813]
UBA1+UBC complex activates [this gene product] [SIGNOR; PMID 34199813]
UBA52+UBA6 complex activates [this gene product] [SIGNOR; PMID 34199813]
UBA6+UBB complex activates [this gene product] [SIGNOR; PMID 34199813]
UBA6+UBC complex activates [this gene product] [SIGNOR; PMID 34199813]
hsa-miR-338 targets the mRNA of [this gene product] [miRTarBase, miRecords; PMID 18684991]
Binding partners, no direction known: STUB1 [HPRD, Lit-BM-17, SPIKE; PMID 16275660]

Intercellular roles and location: intracellular

Target: UBE2Q1
Identifier: Q7Z7E8
Protein name: Ubiquitin-conjugating enzyme E2 Q1